Automatic matches of the figure's words to Homo sapiens gene names (unchecked): CD81, APOB, APOE, HRAS, LDLR, EGFR, CLDN1
Automatic matches of the figure's words to Mus musculus gene names (unchecked): Cd81, Apob, Apoe, Hras, Ldlr, Egfr, Cldn1

Caption: Role of apolipoproteins during early steps of hepatitis C virus (HCV) entry. The first step of HCV entry consists of the interaction between lipo-viro-particle (LVP)-associated ApoE, the heparan sulfate proteoglycans (HSPGs), and the low-density lipoprotein receptor (LDLR). Subsequently, the LVP interacts with the scavenger receptor class B type I (SR-BI) through ApoE and ApoB (not illustrated). The cholesterol transfer activity of SR-BI allows E2 exposure and binding of E2 to SR-BI and the tetraspanin CD81. Binding on CD81 activates the epithelial growth factor receptor (EGFR) signaling pathway and interaction between CD81 and claudin 1 (CLDN1) that triggers HCV entry.
Paper: Hepatitis C Virus (HCV)–Apolipoprotein Interactions and Immune Evasion and Their Impact on HCV Vaccine Design. Florian Wrensch, et al. Front Immunol. 2018;9:1436. PMC6021501, F2
Pathway figure: Role of apolipoproteins during early steps of hepatitis C virus (HCV) entry
